Relations of Homo sapiens LINC02212 in Comparative Toxicogenomics Database, through Pathway Commons

LINC02212 is affected by aflatoxin B1 [PMID 30157460].